RRAGA (Ras-related GTP binding A)
Signalling relations curated in SPIKE. Organism: Homo sapiens.

- Member of: RAG (family)
- Interacts with: RRAGC (IP) [PMID 16189514, 16713569]; RRAGD (IP) [PMID 16189514]; CPSF4 (Y2H) [PMID 16189514]